Variant: DHTKD1 deficiency
KEGG variant 55526v1, Homo sapiens
Type: Loss of function
Gene: DHTKD1  2-oxoadipate dehydrogenase complex component E1

Variations:
  mutations; OmimVar: 614984

Networks:
  Lysine degradation (nt06036)

Diseases:
  Alpha-aminoadipic and alpha-ketoadipic aciduria (H02644)

References:
  Danhauser K et al. DHTKD1 mutations cause 2-aminoadipic and 2-oxoadipic aciduria. Am J Hum Genet 91:1082-7 (2012) PMID:23141293
